Organism: Diaporthe amygdali CAA958
Core enzymes: TC (PbcA), PPPS

Genes, in cluster order
- J7T55_005008 (XP_052992732.1): FAD-dependent monooxygenase J7T55_005008
- J7T55_005009 (XP_052992733.1): major facilitator superfamily transporter J7T55_005009
- J7T55_005010 (XP_052992734.1): cytochrome P450 monooxygenase J7T55_005010
- orf7 (J7T55_005011; XP_052992735.1): 2OG-Fe(II)-dependent dioxygenase Orf7
- orf6 (J7T55_005012; XP_052992736.1): cytochrome P450 monooxygenase Orf6
- orf5 (J7T55_005013; XP_052992737.1): short-chain dehydrogenase/reductase Orf5
- orf4 (J7T55_005013; XP_052992737.1): cytochrome P450 monooxygenase Orf4
- orf3 (J7T55_005014; XP_052992738.1): cytochrome P450 monooxygenase Orf3
- PaGGS1 (J7T55_005015; XP_052992739.1): geranylgeranyl pyrophosphate synthase PaGGS1
- PaDC1 (J7T55_005016; XP_052992740.1): terpene synthase PaDC1
- orf2 (J7T55_005017; XP_052992741.1): cytochrome P450 monooxygenase Orf2
- orf1 (J7T55_005018; XP_052992742.1): cytochrome P450 monooxygenase Orf1
- J7T55_005019 (XP_052992743.1): transcription factor J7T55_005019

References: PMID 18391465, doi:10.1271/bbb.70790

The cluster makes phyllocladan-16alpha-ol (FunBGCs FBGC00431).